HemQ: an iron-coproporphyrin oxidative decarboxylase for protoheme synthesis in Firmicutes and Actinobacteria
HemQ: an iron-coproporphyrin oxidative decarboxylase for protoheme synthesis in Firmicutes and Actinobacteria. Harry A. Dailey, et al. Arch Biochem Biophys. ;574:27-35. PMC4414794, F2

Tetrapyrrole and heme structures from uroporphyrinogen III (uro’gen) to protoheme IX are shown for the alternative heme biosynthetic pathway () on the upper line and those for the classical pathway are shown in the lower line. As described in the text multiple steps are required to convert uroporphyrinogen into siroheme. AhbA,B,C convert siroheme into coproheme and AhbD catalyzes the oxidative decarboxylation of coproheme into protoheme.
